MNXR154573: Alginate secretion AlgE dependent

Reaction: Beta 1 4 glycosidic 4 beta D mannuronic 1L guluronic acid (MNXM1094038) [side 1] = Beta 1 4 glycosidic 4 beta D mannuronic 1L guluronic acid (MNXM1094038) [side 2]
Mass and charge balanced. Transport between compartments.

The same reaction in each source database:
- BiGG ALGSex1 (Alginate secretion AlgE dependent): Beta 1 4 glycosidic  4  beta D mannuronic  1L guluronic acid [extracellular] = Beta 1 4 glycosidic  4  beta D mannuronic  1L guluronic acid [periplasm]
- BiGG EX_prealg_MG_41_e (Beta 1 4 glycosidic 4 beta D mannuronic 1 L guluronic acid exchange): Beta 1 4 glycosidic  4  beta D mannuronic  1L guluronic acid [model boundary] = Beta 1 4 glycosidic  4  beta D mannuronic  1L guluronic acid [extracellular]
